A KEGG ortholog group

[Reactions catalysed]
  dTDP-4-oxo-2,6-dideoxy-D-glucose <=> dTDP-4-oxo-2,6-dideoxy-L-mannose (R08597)

[Pathways]
  Polyketide sugar unit biosynthesis (map00523)
  Metabolic pathways (map01100)
  Biosynthesis of secondary metabolites (map01110)
  Biosynthesis of nucleotide sugars (map01250)

[Modules]
  dTDP-L-olivose biosynthesis (M00801)

Name of this ortholog: dTDP-4-oxo-2,6-dideoxy-D-glucose 3,5-epimerase
KEGG ortholog K19858
Symbol: oleL
EC: 5.1.3.-

[References]
  Aguirrezabalaga I et al. Identification and expression of genes involved in biosynthesis of L-oleandrose and its intermediate L-olivose in the oleandomycin producer Streptomyces antibioticus. Antimicrob Agents Chemother 44:1266-75 (2000) doi:10.1128/AAC.44.5.1266-1275.2000
